Curated chemical-gene interactions, Comparative Toxicogenomics Database
Organism: Homo sapiens

The compound results in increased secretion of protein:
- CCL2, CCL5, CXCL8, TNF (PMID 10919993)

The compound results in increased expression of mRNA:
- CCL5, CXCL8, TNF (PMID 10919993)
- CCL22 (PMID 12023397)

The compound results in increased expression of protein:
- CCL22 (PMID 12023397)
- IL4 (PMID 16871525)

The compound results in decreased expression of mRNA:
- CCL2 (PMID 10919993)

Interactions in context:
- 2-(2-amino-3-methoxyphenyl)-4H-1-benzopyran-4-one inhibits the reaction [the compound results in increased secretion of CCL2 protein] (PMID 10919993)
- Glutathione inhibits the reaction [[Particulate Matter analog co-treated with the compound] results in increased secretion of CCL2 protein] (PMID 10919993)
- Glutathione inhibits the reaction [[Vehicle Emissions analog co-treated with the compound] results in increased secretion of CCL2 protein] (PMID 10919993)
- [Particulate Matter analog co-treated with the compound] results in increased expression of CCL2 mRNA (PMID 10919993)
- [Particulate Matter analog co-treated with the compound] results in increased secretion of CCL2 protein (PMID 10919993)
- SB 203580 promotes the reaction [2-(2-amino-3-methoxyphenyl)-4H-1-benzopyran-4-one inhibits the reaction [the compound results in increased secretion of CCL2 protein]] (PMID 10919993)
- [Vehicle Emissions analog co-treated with the compound] results in increased expression of CCL2 mRNA (PMID 10919993)
- [Vehicle Emissions analog co-treated with the compound] results in increased secretion of CCL2 protein (PMID 10919993)
- CD80 protein affects the reaction [Particulate Matter analog promotes the reaction [the compound results in increased expression of CCL22 protein]] (PMID 12023397)
- CD80 protein affects the reaction [Vehicle Emissions analog promotes the reaction [the compound results in increased expression of CCL22 protein]] (PMID 12023397)
- CD86 protein affects the reaction [the compound results in increased expression of CCL22 protein] (PMID 12023397)
- CD86 protein affects the reaction [Particulate Matter analog promotes the reaction [the compound results in increased expression of CCL22 protein]] (PMID 12023397)
- CD86 protein affects the reaction [Vehicle Emissions analog promotes the reaction [the compound results in increased expression of CCL22 protein]] (PMID 12023397)
- Vehicle Emissions analog promotes the reaction [the compound results in increased expression of CCL22 mRNA] (PMID 12023397)
- Vehicle Emissions analog promotes the reaction [the compound results in increased expression of CCL22 protein] (PMID 12023397)
- 2-(2-amino-3-methoxyphenyl)-4H-1-benzopyran-4-one inhibits the reaction [the compound results in increased secretion of CCL5 protein] (PMID 10919993)
- Glutathione inhibits the reaction [the compound results in increased secretion of CCL5 protein] (PMID 10919993)
- Glutathione inhibits the reaction [[Particulate Matter analog co-treated with the compound] results in increased secretion of CCL5 protein] (PMID 10919993)
- Glutathione inhibits the reaction [[Vehicle Emissions analog co-treated with the compound] results in increased secretion of CCL5 protein] (PMID 10919993)
- [Particulate Matter analog co-treated with the compound] results in increased expression of CCL5 mRNA (PMID 10919993)
- [Particulate Matter analog co-treated with the compound] results in increased secretion of CCL5 protein (PMID 10919993)
- SB 203580 inhibits the reaction [the compound results in increased secretion of CCL5 protein] (PMID 10919993)
- [Vehicle Emissions analog co-treated with the compound] results in increased expression of CCL5 mRNA (PMID 10919993)
- [Vehicle Emissions analog co-treated with the compound] results in increased secretion of CCL5 protein (PMID 10919993)
- the compound promotes the reaction [Vehicle Emissions analog results in decreased expression of CXCL10 protein] (PMID 12023397)
- 2-(2-amino-3-methoxyphenyl)-4H-1-benzopyran-4-one inhibits the reaction [the compound results in increased secretion of CXCL8 protein] (PMID 10919993)
- Glutathione inhibits the reaction [[Particulate Matter analog co-treated with the compound] results in increased secretion of CXCL8 protein] (PMID 10919993)
- Glutathione inhibits the reaction [[Vehicle Emissions analog co-treated with the compound] results in increased secretion of CXCL8 protein] (PMID 10919993)
- [Particulate Matter analog co-treated with the compound] results in increased expression of CXCL8 mRNA (PMID 10919993)
- [Particulate Matter analog co-treated with the compound] results in increased secretion of CXCL8 protein (PMID 10919993)
- SB 203580 inhibits the reaction [the compound results in increased secretion of CXCL8 protein] (PMID 10919993)
- [Vehicle Emissions analog co-treated with the compound] results in increased expression of CXCL8 mRNA (PMID 10919993)
- [Vehicle Emissions analog co-treated with the compound] results in increased secretion of CXCL8 protein (PMID 10919993)
- [Particulate Matter analog co-treated with the compound] results in increased expression of TNF mRNA (PMID 10919993)
- [Particulate Matter analog co-treated with the compound] results in increased secretion of TNF protein (PMID 10919993)
- [Vehicle Emissions analog co-treated with the compound] results in increased expression of TNF mRNA (PMID 10919993)
- [Vehicle Emissions analog co-treated with the compound] results in increased secretion of TNF protein (PMID 10919993)

Effects on cell and tissue processes:
- CCL22 protein affects the reaction [[the compound co-treated with Vehicle Emissions analog] results in increased T-helper 2 cell chemotaxis], in Blood Cells, Leukocytes, Mononuclear (PMID 12023397)
- [the compound co-treated with Vehicle Emissions analog] results in increased T-helper 2 cell chemotaxis, in Blood Cells, Leukocytes, Mononuclear (PMID 12023397)

Compound: Dermatophagoides pteronyssinus antigen p 1 (MeSH C451162)
